ezrb (ZFIN:ZDB-GENE-050803-1)
Organism: Danio rerio
Type: Gene Ontology causal activity model

Annotated activities:
- ezrb acts causally upstream of or within epiboly [PMID 26358752]
- ezrb acts causally upstream of or within regulation of cilium assembly [PMID 27401686]
- ezrb acts causally upstream of or within cell migration involved in gastrulation [PMID 16638810]
- ezrb acts causally upstream of or within epithelial cell differentiation involved in kidney development [PMID 27401686]
- ezrb acts causally upstream of or within cilium assembly [PMID 25516973]